Text mining of the figure suggests these Homo sapiens genes: CYP2D6, AN, BAX, BAD, BIK, JUN, FOS, CDK4, SON, ERF

Caption: Relevant targets in the signaling pathway of Shan Ci Gu and endocrine resistance. Green and red rectangles indicate unidentified and identified proteins, respectively.
Paper: Using Network Pharmacology and Molecular Docking to Explore the Mechanism of Shan Ci Gu (Cremastra appendiculata) Against Non-Small Cell Lung Cancer. Yan Wang, et al. Front Chem. 2021;9:682862. PMC8220148, F7
Pathway figure: Using Network Pharmacology and Molecular Docking to Explore the Mechanism of Shan Ci Gu (Cremastra appendiculata) Against Non-Small Cell Lung Cancer
